C22-CoA (cpd16796) in ModelSEED biochemistry

Formed in:
- NADPH + H+ + trans-2-C22-CoA <=> NADP + C22-CoA (rxn13103)
Consumed in:
- H+ + Malonyl-CoA + C22-CoA <=> CoA + CO2 + 3-keto-C24-CoA (rxn12905)